A drug

## Efficacy
- Diagnostic aid (paramagnetic)

Name of this drug: Ferucarbotran (JAN/USAN)
KEGG drug D03928
Also called: Resovist (TN)

## Classification
- Therapeutic category of drugs in Japan > 7  Agents not mainly for therapeutic purpose > 72  Intracorporeal diagnostic agents > 729  Miscellaneous > 7290  Miscellaneous
- New drug approvals in Japan [br08318.html] > Drugs with new active ingredients

## Comment
- Therapeutic category: 7290
- Product: D03928<JP>

## Cross-references
- PubChem: 17397990
